Reaction: 3-hydroxy-3-(methylthio)propanoyl-CoA methanethiol-lyase
KEGG reaction R10946

Equation:
3-Hydroxy-3-(methylthio)propanoyl-CoA <=> 3-Oxopropionyl-CoA + Methanethiol

Compounds:
  Methanethiol (C00409, CH4S)
  3-Oxopropionyl-CoA (C05989, C24H38N7O18P3S)
  3-Hydroxy-3-(methylthio)propanoyl-CoA (C20968, C25H42N7O18P3S2)

Substrate-product pairs:
  3-Oxopropionyl-CoA / 3-Hydroxy-3-(methylthio)propanoyl-CoA (RC03312)
  Methanethiol / 3-Hydroxy-3-(methylthio)propanoyl-CoA (RC03313)

Enzymes:
  (methylthio)acryloyl-CoA hydratase (EC 4.2.1.155)

Comment:
  the second step of four-step reaction (see R10936, R10945+R10946+R10947+R06973)

Cross-references:
  RHEA: 45155
